Target: activin A receptor type 1C
Class: catalytic receptor
Family: Type I receptor serine/threonine kinases
Genes: human ACVR1C; mouse Acvr1c; rat Acvr1c

Ligands:
1. SB-431542 (inhibitor, inhibition; human; PMID 23130626, 19616940)